Ddit4 (MGI:MGI:1921997)
GO-CAM causal activity model. Organism: Mus musculus.

Annotated activities:
- Ddit4 has 14-3-3 protein binding [PMID 18198340]
- Ddit4 acts causally upstream of or within protein-containing complex disassembly [PMID 18198340]
- Ddit4 acts causally upstream of or within reactive oxygen species metabolic process [PMID 20176937]
- Ddit4 acts causally upstream of or within negative regulation of TOR signaling [PMID 18198340]
- Ddit4 acts causally upstream of or within cellular response to dexamethasone stimulus [PMID 17556672]
- Ddit4 acts causally upstream of or within negative regulation of glycolytic process [PMID 20176937]
- Ddit4 acts causally upstream of or within response to hypoxia [PMID 18198340]
Other statements:
- Ddit4 (located in mitochondrion) [PMID 20176937]